DBH (dopamine beta-hydroxylase (dopamine beta-monooxygenase))
Signalling relations curated in SPIKE. Organism: Homo sapiens.

- Interacts with: ITSN1 [PMID 16874303]